Alox12b, arachidonate 12-lipoxygenase, 12R type (Rattus norvegicus)

Lipid-related gene in the LIPID MAPS Proteome Database (LMP013011). Gene ID 287425. UniProt Q2KMM4.

Map Location: 10q24
EC Number: 1.13.11.-
Catalytic Activity: Arachidonate + O(2) = (5Z,8Z,10E,14Z)-(12R)- 12-hydroperoxyicosa-5,8,10,14-tetraenoate
Cofactor: Name=Fe cation; Xref=ChEBI:CHEBI:24875; Evidence= ; Note=Binds 1 Fe cation per subunit. {ECO:0000255 PROSITE- ProRule:PRU00726};
Function: Non-heme iron-containing dioxygenase that catalyzes the stereo-specific peroxidation of free and esterified polyunsaturated fatty acids generating a spectrum of bioactive lipid mediators. Mainly converts arachidonic acid to (12R)- hydroperoxyeicosatetraenoic acid/(12R)-HPETE and minor stereoisomers. In the skin, acts upstream of ALOXE3 on the lineolate moiety of esterified omega-hydroxyacyl-sphingosine (EOS) ceramides to produce an epoxy-ketone derivative, a crucial step in the conjugation of omega-hydroxyceramide to membrane proteins. Therefore plays a crucial role in the synthesis of corneocytes lipid envelope and the establishment of the skin barrier to water loss. May also play a role in the regulation of the expression of airway mucins
Pathway: Lipid metabolism; hydroperoxy eicosatetraenoic acid biosynthesis.
Pathway: Lipid metabolism; sphingolipid metabolism.
Similarity: Belongs to the lipoxygenase family
Similarity: Contains 1 lipoxygenase domain. {ECO:0000255 PROSITE- ProRule:PRU00726}.
Similarity: Contains 1 PLAT domain. {ECO:0000255 PROSITE- ProRule:PRU00152}.
Subcellular Location: Cytoplasm {ECO:0000255 PROSITE- ProRule:PRU00726}.
KEGG pathways: Arachidonic acid metabolism; Metabolic pathways; Serotonergic synapse
Reactome pathways: Arachidonic acid metabolism; Metabolism; Metabolism of lipids and lipoproteins; Synthesis of 12-eicosatetraenoic acid derivatives
GO function: arachidonate 12-lipoxygenase activity (ISS); iron ion binding (IEA); linoleate 9S-lipoxygenase activity (ISS)
GO process: arachidonic acid metabolic process (IDA); ceramide biosynthetic process (ISS); establishment of skin barrier (ISS); hepoxilin biosynthetic process (IDA); linoleic acid metabolic process (ISS); lipoxygenase pathway (ISS); oxidation-reduction process (ISS); positive regulation of gene expression (ISS); positive regulation of MAPK cascade (ISS); positive regulation of mucus secretion (ISS); protein lipidation (ISS); sphingolipid metabolic process (ISS)
GO component: cytoplasm (IEA)
Domains: Lipase/lipooxygenase, PLAT/LH2; Lipoxygenase; Lipoxygenase, C-terminal; Lipoxygenase, conserved site; Lipoxygenase, iron binding site; Lipoxygenase, mammalian; PLAT/LH2 domain